Dexamethasone (part 5 of 7)
Rattus norvegicus, Comparative Toxicogenomics Database, MeSH D003907

- Mifepristone inhibits the reaction [Dexamethasone promotes the reaction [Fructose results in increased expression of SLC2A5 mRNA]] (PMID 18556366)
- Testosterone inhibits the reaction [Dexamethasone results in increased expression of SLC2A5 mRNA] (PMID 20032058)
- alpha-cyano-(3,4-dihydroxy)-N-benzylcinnamide inhibits the reaction [Dexamethasone results in increased expression of SLC30A2 mRNA] (PMID 20133611)
- Dexamethasone promotes the reaction [STAT5A protein binds to SLC30A2 promoter] (PMID 20133611)
- Dexamethasone promotes the reaction [STAT5B protein binds to SLC30A2 promoter] (PMID 20133611)
- Mifepristone inhibits the reaction [Dexamethasone results in increased expression of SLC30A2 mRNA] (PMID 20133611)
- Testosterone inhibits the reaction [Dexamethasone results in increased expression of SLC30A2 mRNA] (PMID 20032058)
- Testosterone inhibits the reaction [Dexamethasone results in decreased expression of SLC4A1 mRNA] (PMID 20032058)
- Testosterone inhibits the reaction [Dexamethasone results in increased expression of SLC7A6 mRNA] (PMID 20032058)
- Dexamethasone inhibits the reaction [Lipopolysaccharides results in decreased expression of SLCO1A1 mRNA] (PMID 15205389)
- Dexamethasone inhibits the reaction [Lipopolysaccharides results in decreased expression of SLCO1A4 mRNA] (PMID 15205389)
- Testosterone inhibits the reaction [Dexamethasone results in decreased expression of SLCO1B3 mRNA] (PMID 20032058)
- Testosterone inhibits the reaction [Dexamethasone results in decreased expression of SMOC2 mRNA] (PMID 20032058)
- Dexamethasone inhibits the reaction [Zinc deficiency results in increased activity of SOD1 protein] (PMID 10381190)
- Verapamil inhibits the reaction [Dexamethasone inhibits the reaction [Paraquat results in increased activity of SOD1 protein]] (PMID 17015168)
- Dexamethasone inhibits the reaction [Mifepristone results in increased expression of SOD2 mRNA] (PMID 9038369)
- Dexamethasone inhibits the reaction [Paraquat results in increased activity of SOD2 protein] (PMID 17015168)
- Verapamil inhibits the reaction [Dexamethasone inhibits the reaction [Paraquat results in increased activity of SOD2 protein]] (PMID 17015168)
- Testosterone inhibits the reaction [Dexamethasone results in decreased expression of SOX11 mRNA] (PMID 20032058)
- Atorvastatin inhibits the reaction [Dexamethasone results in decreased expression of SP7 protein] (PMID 38971901)
- Testosterone inhibits the reaction [Dexamethasone results in decreased expression of SPON1 mRNA] (PMID 20032058)
- Dexamethasone inhibits the reaction [dehydroepiandrosterone-bovine serum albumin results in increased phosphorylation of SRC protein] (PMID 16407456)
- 17-(dimethylaminoethylamino)-17-demethoxygeldanamycin inhibits the reaction [Dexamethasone inhibits the reaction [Glucose results in increased expression of SSTR3 protein]] (PMID 31778773)
- Dexamethasone inhibits the reaction [Glucose results in increased expression of SSTR3 protein] (PMID 31778773)
- trichostatin A inhibits the reaction [Dexamethasone results in increased expression of SSTR3 mRNA] (PMID 31778773)
- tubacin inhibits the reaction [Dexamethasone results in increased expression of SSTR3 mRNA] (PMID 31778773)
- Testosterone inhibits the reaction [Dexamethasone results in increased expression of ST3GAL2 mRNA] (PMID 20032058)
- [Dexamethasone co-treated with Dibutyl Phthalate] results in decreased expression of STAR mRNA (PMID 22615892)
- fludarabine inhibits the reaction [Dexamethasone results in increased phosphorylation of STAT1 protein] (PMID 30506661)
- Dexamethasone inhibits the reaction [[Diethylnitrosamine co-treated with 2-Acetylaminofluorene] results in increased activity of STAT3 protein] (PMID 12957465)
- Mifepristone inhibits the reaction [Dexamethasone results in increased expression of SULT1A1 mRNA] (PMID 9566755)
- Dexamethasone inhibits the reaction [Freund's Adjuvant results in increased expression of SULT2A2 mRNA] (PMID 21149847)
- Testosterone inhibits the reaction [Dexamethasone results in decreased expression of SYNPR mRNA] (PMID 20032058)
- [Acetylcysteine co-treated with Dexamethasone] results in decreased expression of SYT7 mRNA (PMID 21888768)
- 1,4-dihydropyridine analog inhibits the reaction [Dexamethasone results in increased activity of TAT protein] (PMID 15698539)
- Cadmium affects the reaction [Dexamethasone results in increased activity of TAT protein] (PMID 8975639)
- Calcimycin promotes the reaction [Dexamethasone results in increased activity of TAT protein] (PMID 9398635)
- Dactinomycin inhibits the reaction [Dexamethasone results in increased activity of TAT protein] (PMID 9398635)
- Dactinomycin inhibits the reaction [Dexamethasone results in increased expression of TAT mRNA] (PMID 20599767)
- Dactinomycin inhibits the reaction [Ursodeoxycholic Acid promotes the reaction [Dexamethasone results in increased activity of TAT protein]] (PMID 9398635)
- Mercury inhibits the reaction [Dexamethasone results in increased activity of TAT protein] (PMID 16307467)
- Methyldimethylaminoazobenzene inhibits the reaction [Dexamethasone results in increased expression of TAT mRNA] (PMID 16267830)
- Mifepristone inhibits the reaction [Dexamethasone results in increased activity of TAT protein] (PMID 15698539)
- Mifepristone inhibits the reaction [Dexamethasone results in increased expression of TAT mRNA] (PMID 20599767, 9566755)
- Sphingosine inhibits the reaction [Calcimycin promotes the reaction [Dexamethasone results in increased activity of TAT protein]] (PMID 9398635)
- Sphingosine inhibits the reaction [Tetradecanoylphorbol Acetate promotes the reaction [Dexamethasone results in increased activity of TAT protein]] (PMID 9398635)
- Sphingosine inhibits the reaction [Ursodeoxycholic Acid promotes the reaction [Dexamethasone results in increased activity of TAT protein]] (PMID 9398635)
- Tetradecanoylphorbol Acetate promotes the reaction [Dexamethasone results in increased activity of TAT protein] (PMID 9398635)
- Ursodeoxycholic Acid promotes the reaction [Dexamethasone results in increased activity of TAT protein] (PMID 9398635)
- Ursodeoxycholic Acid promotes the reaction [Dexamethasone results in increased expression of TAT mRNA] (PMID 9398635)
- Testosterone inhibits the reaction [Dexamethasone results in decreased expression of TBX3 mRNA] (PMID 20032058)
- Dexamethasone inhibits the reaction [nitrofen results in decreased expression of TGFB1 mRNA] (PMID 10646786)
- Dexamethasone inhibits the reaction [TGFB1 protein results in increased secretion of VEGFA protein] (PMID 16598785)
- Testosterone inhibits the reaction [Dexamethasone results in increased expression of TIGD3 mRNA] (PMID 20032058)
- Testosterone inhibits the reaction [Dexamethasone results in decreased expression of TIMP2 mRNA] (PMID 20032058)
- Dexamethasone inhibits the reaction [sephadex results in decreased expression of TIMP3 mRNA] (PMID 25878373)
- Testosterone inhibits the reaction [Dexamethasone results in increased expression of TINAGL1 mRNA] (PMID 20032058)
- Testosterone inhibits the reaction [Dexamethasone results in decreased expression of TJAP1 mRNA] (PMID 20032058)
- Enalaprilat inhibits the reaction [Dexamethasone results in increased expression of TLR4 mRNA] (PMID 32494933)
- [Lithium Chloride co-treated with Pilocarpine] affects the reaction [Dexamethasone results in increased expression of TLR4 mRNA] (PMID 32494933)
- Dexamethasone inhibits the reaction [1-Naphthylisothiocyanate results in increased expression of TNF protein] (PMID 18590720)
- Dexamethasone inhibits the reaction [Carrageenan results in increased expression of TNF protein] (PMID 23872256)
- Dexamethasone inhibits the reaction [lipopolysaccharide, Escherichia coli O111 B4 results in increased expression of TNF protein] (PMID 26089034)
- Dexamethasone inhibits the reaction [nitrofen results in increased expression of TNF mRNA] (PMID 10541330)
- Dexamethasone inhibits the reaction [nitrofen results in increased expression of TNF protein] (PMID 10541330)
- Dexamethasone inhibits the reaction [Oleic Acid results in increased expression of TNF mRNA] (PMID 37696682)
- Dexamethasone inhibits the reaction [Oleic Acid results in increased expression of TNF protein] (PMID 37696682)
- Dexamethasone inhibits the reaction [Paraquat results in increased expression of TNF mRNA] (PMID 25891457)
- Dexamethasone inhibits the reaction [sephadex results in increased expression of TNF protein] (PMID 25878373)
- Dexamethasone inhibits the reaction [TNF protein results in increased abundance of Dinoprostone] (PMID 16754782)
- Dexamethasone inhibits the reaction [TNF protein results in increased abundance of Dinoprostone metabolite] (PMID 16754782)
- Dexamethasone inhibits the reaction [Trinitrobenzenesulfonic Acid results in increased expression of TNF mRNA] (PMID 16782535, 16867261)
- Alendronate inhibits the reaction [Dexamethasone results in decreased expression of TNFRSF11B mRNA] (PMID 27387537)
- Alendronate inhibits the reaction [Dexamethasone results in decreased expression of TNFRSF11B protein] (PMID 27387537)
- Atorvastatin inhibits the reaction [Dexamethasone results in decreased expression of TNFRSF11B mRNA] (PMID 38971901)
- Atorvastatin inhibits the reaction [Dexamethasone results in decreased expression of TNFRSF11B protein] (PMID 38971901)
- caffeic acid phenethyl ester inhibits the reaction [Dexamethasone results in decreased expression of TNFRSF11B mRNA] (PMID 28363435)
- ginsenoside Rg3 inhibits the reaction [Dexamethasone results in decreased expression of TNFRSF11B mRNA] (PMID 27387537)
- ginsenoside Rg3 inhibits the reaction [Dexamethasone results in decreased expression of TNFRSF11B protein] (PMID 27387537)
- Alendronate inhibits the reaction [Dexamethasone results in increased expression of TNFSF11 mRNA] (PMID 27387537)
- Alendronate inhibits the reaction [Dexamethasone results in increased expression of TNFSF11 protein] (PMID 27387537)
- caffeic acid phenethyl ester inhibits the reaction [Dexamethasone results in increased expression of TNFSF11 mRNA] (PMID 28363435)
- ginsenoside Rg3 inhibits the reaction [Dexamethasone results in increased expression of TNFSF11 mRNA] (PMID 27387537)
- ginsenoside Rg3 inhibits the reaction [Dexamethasone results in increased expression of TNFSF11 protein] (PMID 27387537)
- Testosterone inhibits the reaction [Dexamethasone results in decreased expression of TNFSF11 mRNA] (PMID 20032058)
- Dexamethasone promotes the reaction [Disulfiram results in decreased expression of TRH protein] (PMID 9681491)
- Testosterone inhibits the reaction [Dexamethasone results in increased expression of TRIM63 mRNA] (PMID 20032058)
- Testosterone inhibits the reaction [Dexamethasone results in decreased expression of TRPV2 mRNA] (PMID 20032058)
- Dexamethasone promotes the reaction [Disulfiram results in decreased secretion of TSHB protein] (PMID 9681491)
- Testosterone inhibits the reaction [Dexamethasone results in increased expression of UBE2J1 mRNA] (PMID 20032058)
- Resveratrol inhibits the reaction [Dexamethasone results in increased expression of UCP3 mRNA] (PMID 17884810)
- Dexamethasone promotes the reaction [benz(a)anthracene results in increased expression of UGT1A6 mRNA] (PMID 7587946)
- Testosterone inhibits the reaction [Dexamethasone results in decreased expression of VANGL1 mRNA] (PMID 20032058)
- Testosterone inhibits the reaction [Dexamethasone results in decreased expression of VASP mRNA] (PMID 20032058)
- Dexamethasone inhibits the reaction [Carrageenan results in increased expression of VCAM1 mRNA] (PMID 27803785)
- Dexamethasone inhibits the reaction [nitrofen results in increased expression of VCAM1 mRNA] (PMID 12759764)
- Dexamethasone inhibits the reaction [nitrofen results in increased expression of VCAM1 protein] (PMID 12759764)
- Testosterone inhibits the reaction [Dexamethasone results in decreased expression of WNT4 mRNA] (PMID 20032058)
- Atorvastatin inhibits the reaction [Dexamethasone results in decreased expression of WNT5A mRNA] (PMID 38971901)
- Atorvastatin inhibits the reaction [Dexamethasone results in decreased expression of WNT5A protein] (PMID 38971901)
- Testosterone inhibits the reaction [Dexamethasone results in increased expression of XDH mRNA] (PMID 20032058)
- Testosterone inhibits the reaction [Dexamethasone results in increased expression of ZFP36 mRNA] (PMID 20032058)
- Testosterone inhibits the reaction [Dexamethasone results in decreased expression of ZIC4 mRNA] (PMID 20032058)
- Testosterone inhibits the reaction [Dexamethasone results in decreased expression of ZNF689 mRNA] (PMID 20032058)
- Testosterone inhibits the reaction [Dexamethasone results in decreased expression of ZP3 mRNA] (PMID 20032058)
- Testosterone inhibits the reaction [Dexamethasone results in increased expression of ZSCAN25 mRNA] (PMID 20032058)

Effects on cell and tissue processes:
- Active Hexose Correlated Compound inhibits the reaction [Dexamethasone results in increased activation of cysteine-type endopeptidase activity involved in apoptotic process], in Thymus Gland (PMID 11137978)
- Dexamethasone results in increased activation of cysteine-type endopeptidase activity involved in apoptotic process, in Thymus Gland (PMID 11137978)
- caffeic acid phenethyl ester inhibits the reaction [Dexamethasone results in increased activation of protein kinase B activity], in Femur (PMID 28363435)
- Dexamethasone results in increased activation of protein kinase B activity, in Femur (PMID 28363435)
- Dexamethasone inhibits the reaction [Chlorpyrifos results in increased adrenergic receptor activity], in Cerebral Cortex (PMID 26419632)
- Dexamethasone promotes the reaction [Chlorpyrifos affects adrenergic receptor activity], in Cerebellum (PMID 26419632)
- Dexamethasone results in increased adrenergic receptor activity, in Cerebral Cortex (PMID 26419632)
- Dexamethasone inhibits the reaction [[Ascorbic Acid co-treated with beta-glycerophosphoric acid] results in increased alkaline phosphatase activity], in Skull, Osteoblasts, Cells, Cultured (PMID 27387537)
- Dexamethasone inhibits the reaction [lipopolysaccharide, Escherichia coli O111 B4 results in increased alkaline phosphatase activity], in Serum (PMID 26089034)
- Dexamethasone results in decreased alkaline phosphatase activity, in Serum (PMID 27387537)
- Dexamethasone results in decreased alkaline phosphatase activity, in Skull, Osteoblasts, Cells, Cultured (PMID 27387537)
- Dexamethasone results in increased alkaline phosphatase activity, in Serum (PMID 35866224)
- ginsenoside Rg3 inhibits the reaction [Dexamethasone inhibits the reaction [[Ascorbic Acid co-treated with beta-glycerophosphoric acid] results in increased alkaline phosphatase activity]], in Skull, Osteoblasts, Cells, Cultured (PMID 27387537)
- ginsenoside Rg3 inhibits the reaction [Dexamethasone results in decreased alkaline phosphatase activity], in Serum (PMID 27387537)
- ginsenoside Rg3 inhibits the reaction [Dexamethasone results in decreased alkaline phosphatase activity], in Skull, Osteoblasts, Cells, Cultured (PMID 27387537)
- NOG protein inhibits the reaction [ginsenoside Rg3 inhibits the reaction [Dexamethasone inhibits the reaction [[Ascorbic Acid co-treated with beta-glycerophosphoric acid] results in increased alkaline phosphatase activity]]], in Skull, Osteoblasts, Cells, Cultured (PMID 27387537)
- NOG protein inhibits the reaction [ginsenoside Rg3 inhibits the reaction [Dexamethasone results in decreased alkaline phosphatase activity]], in Skull, Osteoblasts, Cells, Cultured (PMID 27387537)
- Ubiquinone inhibits the reaction [Dexamethasone results in increased alkaline phosphatase activity], in Serum (PMID 35866224)
- Aurintricarboxylic Acid inhibits the reaction [Dexamethasone results in increased apoptotic DNA fragmentation], in Lymphocytes, Cell Line, Tumor (PMID 7777588)
- Deoxyglucose inhibits the reaction [Dexamethasone results in increased apoptotic DNA fragmentation], in Thymus Gland (PMID 9466323)
- Dexamethasone inhibits the reaction [Camptothecin results in increased apoptotic DNA fragmentation], in Neuroglia, Cell Line, Tumor (PMID 19339209)
- Dexamethasone results in increased apoptotic DNA fragmentation, in Placenta (PMID 11090465)
- Dexamethasone results in increased apoptotic DNA fragmentation, in Stomach, Epithelial Cells, Cells, Cultured (PMID 15133238)
- Dexamethasone results in increased apoptotic DNA fragmentation, in Thymus Gland (PMID 15964614, 9466323)
- Dexamethasone results in increased apoptotic DNA fragmentation, in Thymocytes, Cells, Cultured (PMID 11421811)
- Dexamethasone results in increased apoptotic DNA fragmentation, in Lymphocytes, Cell Line, Tumor (PMID 7777588)
- Mifepristone inhibits the reaction [Dexamethasone results in increased apoptotic DNA fragmentation], in Lymphocytes, Cell Line, Tumor (PMID 7777588)
- pervanadate inhibits the reaction [Dexamethasone results in increased apoptotic DNA fragmentation], in Lymphocytes, Cell Line, Tumor (PMID 7777588)
- Spermine inhibits the reaction [Dexamethasone results in increased apoptotic DNA fragmentation], in Lymphocytes, Cell Line, Tumor (PMID 7777588)
- 1-(5-Isoquinolinesulfonyl)-2-Methylpiperazine inhibits the reaction [Dexamethasone results in increased apoptotic process], in Thymus Gland, Hematopoietic Stem Cells, Cells, Cultured (PMID 8048048)
- BAX protein affects the reaction [Dexamethasone results in increased apoptotic process], in Trachea, Myocytes, Smooth Muscle (PMID 19080409)
- BCL2L1 protein alternative form affects the reaction [Dexamethasone inhibits the reaction [Camptothecin results in increased apoptotic process]], in Neuroglia, Cell Line, Tumor (PMID 19339209)
- BCL2 protein affects the reaction [Dexamethasone results in increased apoptotic process], in Trachea, Myocytes, Smooth Muscle (PMID 19080409)
- Cycloheximide inhibits the reaction [Dexamethasone results in increased apoptotic process], in Thymus Gland, Hematopoietic Stem Cells, Cells, Cultured (PMID 8048048)
- Dexamethasone inhibits the reaction [Arsanilic Acid results in increased apoptotic process], in Brain (PMID 30628712)
- Dexamethasone inhibits the reaction [Camptothecin results in increased apoptotic process], in Neuroglia, Cell Line, Tumor (PMID 19339209)
- Dexamethasone inhibits the reaction [TGFB1 protein results in increased apoptotic process], in Liver, Epithelial Cells, Cells, Cultured (PMID 9790906)
- Dexamethasone inhibits the reaction [TGFB1 protein results in increased apoptotic process], in Liver, Cell Line, Tumor (PMID 15388240)
- Dexamethasone inhibits the reaction [tributyltin results in increased apoptotic process], in Thymus Gland, Hematopoietic Stem Cells, Cells, Cultured (PMID 8048048)
- Dexamethasone inhibits the reaction [trichostatin A results in increased apoptotic process], in Thymus Gland, Cells, Cultured (PMID 10453071)
- Dexamethasone promotes the reaction [Bacterial Toxins results in increased apoptotic process], in Kidney Tubules, Proximal, Cells, Cultured (PMID 15353912)
- Dexamethasone promotes the reaction [Hydrogen Peroxide results in increased apoptotic process], in Cerebellum, Neurons (PMID 11114198)
- Dexamethasone promotes the reaction [Luteolin results in increased apoptotic process], in Hepatocytes, Cells, Cultured (PMID 25612170)
- Dexamethasone promotes the reaction [Methylmercury Compounds results in increased apoptotic process], in Cerebellum, Neurons (PMID 11114198)
- Dexamethasone promotes the reaction [Vitamin A results in increased apoptotic process], in Lymphocytes (PMID 9408059)
- Dexamethasone results in decreased apoptotic process, in Brain (PMID 9042522)
- Dexamethasone results in decreased apoptotic process, in Hepatocytes, Cells, Cultured (PMID 11319611)
- Dexamethasone results in decreased apoptotic process, in Testis, Germ Cells (PMID 16616082)
- Dexamethasone results in increased apoptotic process, in Thymus Gland, Cells, Cultured (PMID 10453071)
- Dexamethasone results in increased apoptotic process, in Thymus Gland, Hematopoietic Stem Cells, Cells, Cultured (PMID 7945400, 8048048)
- Dexamethasone results in increased apoptotic process, in Eosinophils, Cells, Cultured (PMID 8630077)
- Dexamethasone results in increased apoptotic process, in Spleen, Lymphocytes (PMID 11044214)
- Dexamethasone results in increased apoptotic process, in Placenta (PMID 11090465)
- Dexamethasone results in increased apoptotic process, in Hippocampus (PMID 11311531, 29111458)
- Dexamethasone results in increased apoptotic process, in Neostriatum (PMID 11311531)
- Dexamethasone results in increased apoptotic process, in Pancreas, Insulin-Secreting Cells, Cell Line, Tumor (PMID 11331073)
- Dexamethasone results in increased apoptotic process, in Fetus, Lung (PMID 12746047)
- Dexamethasone results in increased apoptotic process, in Pulmonary Alveoli, Cells (PMID 14982598)
- Dexamethasone results in increased apoptotic process, in Pulmonary Alveoli, Neutrophils (PMID 14982598)
- Dexamethasone results in increased apoptotic process, in Pulmonary Alveoli, Eosinophils (PMID 15799306)
- Dexamethasone results in increased apoptotic process, in Liver, Cell Line, Tumor (PMID 15829407)
- Dexamethasone results in increased apoptotic process, in Thymus Gland, Thymocytes (PMID 8825066)
- Dexamethasone results in increased apoptotic process, in Lymphocytes, Cell Line, Tumor (PMID 7777588)
- Dexamethasone results in increased apoptotic process, in Trachea, Myocytes, Smooth Muscle (PMID 19080409)
- Dexamethasone results in increased apoptotic process, in Stomach, Epithelial Cells, Cells, Cultured (PMID 15133238)
- Dexamethasone results in increased apoptotic process, in Thymocytes, Cells, Cultured (PMID 11421811)
- Dexamethasone results in increased apoptotic process, in Corpus Luteum, Endothelial Cells (PMID 11751287)
- Dexamethasone results in increased apoptotic process, in Thymus Gland (PMID 15964614)
- Dexamethasone results in increased apoptotic process, in Insulin-Secreting Cells, Cell Line, Tumor (PMID 18611438)
- Dexamethasone results in increased apoptotic process, in Hippocampus, Interneurons (PMID 34189720)
- Dexamethasone results in increased apoptotic process, in Fetus, Hippocampus, Interneurons (PMID 34189720)
- Glucose promotes the reaction [Dexamethasone results in increased apoptotic process], in Insulin-Secreting Cells, Cell Line, Tumor (PMID 18611438)
- Mifepristone inhibits the reaction [Dexamethasone inhibits the reaction [Arsanilic Acid results in increased apoptotic process]], in Brain (PMID 30628712)
- Mifepristone inhibits the reaction [Dexamethasone inhibits the reaction [Camptothecin results in increased apoptotic process]], in Neuroglia, Cell Line, Tumor (PMID 19339209)
- Mifepristone inhibits the reaction [Dexamethasone results in increased apoptotic process], in Hippocampus (PMID 11311531)
- Mifepristone inhibits the reaction [Dexamethasone results in increased apoptotic process], in Neostriatum (PMID 11311531)
- STAT5A affects the reaction [Dexamethasone inhibits the reaction [Camptothecin results in increased apoptotic process]], in Neuroglia, Cell Line, Tumor (PMID 19339209)
- Tacrolimus inhibits the reaction [Dexamethasone results in increased apoptotic process], in Insulin-Secreting Cells, Cell Line, Tumor (PMID 18611438)
- tributyltin inhibits the reaction [Dexamethasone results in increased apoptotic process], in Thymus Gland, Hematopoietic Stem Cells, Cells, Cultured (PMID 8048048)
- trichostatin A inhibits the reaction [Dexamethasone results in increased apoptotic process], in Thymus Gland, Cells, Cultured (PMID 10453071)
- Dexamethasone results in increased autophagosome assembly, in Fetus, Leydig Cells (PMID 29902490)
- Dexamethasone results in increased autophagosome assembly, in Liver (PMID 33359579)
- Dexamethasone affects autophagy, in Chondrocytes, Cells, Cultured (PMID 38286393)
- PPARG protein inhibits the reaction [Dexamethasone affects autophagy], in Chondrocytes, Cells, Cultured (PMID 38286393)
- Dexamethasone affects bone development, in Fetus, Femur (PMID 35148621)
- [Dexamethasone affects bone development] which results in decreased bone growth, in Fetus, Femur (PMID 35148621)
- [Dexamethasone affects bone development] which results in decreased bone mineralization, in Fetus, Femur (PMID 35148621)
- caffeic acid phenethyl ester inhibits the reaction [Dexamethasone results in decreased bone growth], in Femur (PMID 28363435)
- Dexamethasone results in decreased bone growth, in Femur (PMID 28363435)
- Dexamethasone results in decreased bone growth, in Fetus, Femur (PMID 35148621)
- Alendronate inhibits the reaction [Dexamethasone results in decreased bone mineralization], in Femur (PMID 27387537)
- Atorvastatin inhibits the reaction [Dexamethasone results in decreased bone mineralization], in Bone and Bones, Mesenchymal Stem Cells, Cells, Cultured (PMID 38971901)
- [beta-glycerophosphoric acid co-treated with Ascorbic Acid co-treated with Dexamethasone] results in increased bone mineralization, in Fetus, Skull, Cells, Cultured (PMID 27028516)
- Dexamethasone inhibits the reaction [[Ascorbic Acid co-treated with beta-glycerophosphoric acid] results in increased bone mineralization], in Skull, Osteoblasts, Cells, Cultured (PMID 27387537)
- Dexamethasone results in decreased bone mineralization, in Femur (PMID 27387537)
- Dexamethasone results in decreased bone mineralization, in Fetus, Femur (PMID 35148621)
- Dexamethasone results in decreased bone mineralization, in Bone and Bones, Mesenchymal Stem Cells, Cells, Cultured (PMID 38971901)
- ginsenoside Rg3 inhibits the reaction [Dexamethasone inhibits the reaction [[Ascorbic Acid co-treated with beta-glycerophosphoric acid] results in increased bone mineralization]], in Skull, Osteoblasts, Cells, Cultured (PMID 27387537)
- ginsenoside Rg3 inhibits the reaction [Dexamethasone results in decreased bone mineralization], in Femur (PMID 27387537)
- Hydrogen Peroxide inhibits the reaction [[beta-glycerophosphoric acid co-treated with Ascorbic Acid co-treated with Dexamethasone] results in increased bone mineralization], in Fetus, Skull, Cells, Cultured (PMID 27028516)
- NOG protein inhibits the reaction [ginsenoside Rg3 inhibits the reaction [Dexamethasone inhibits the reaction [[Ascorbic Acid co-treated with beta-glycerophosphoric acid] results in increased bone mineralization]]], in Skull, Osteoblasts, Cells, Cultured (PMID 27387537)
- Quercetin inhibits the reaction [Hydrogen Peroxide inhibits the reaction [[beta-glycerophosphoric acid co-treated with Ascorbic Acid co-treated with Dexamethasone] results in increased bone mineralization]], in Fetus, Skull, Cells, Cultured (PMID 27028516)
- Atorvastatin inhibits the reaction [[Dexamethasone affects calcium ion homeostasis] which results in decreased abundance of Calcium], in Serum (PMID 38971901)
- Dexamethasone affects calcium ion homeostasis, in Serum (PMID 38971901)
- [Dexamethasone affects calcium ion homeostasis] which results in decreased abundance of Calcium, in Serum (PMID 38971901)
- Dexamethasone promotes the reaction [[[Lithium co-treated with Pilocarpine] affects calcium ion homeostasis] which results in decreased abundance of Calcium], in Serum (PMID 35595036)
- Dexamethasone promotes the reaction [[[Lithium co-treated with Pilocarpine] affects calcium ion homeostasis] which results in increased abundance of Calcium], in Hippocampus (PMID 35595036)
- Dexamethasone inhibits the reaction [Carrageenan results in increased cell-cell adhesion], in Mesentery, Blood Vessels (PMID 28559105)
- Dexamethasone inhibits the reaction [Leukotriene B4 results in increased cell chemotaxis], in Myocytes, Smooth Muscle, Cells, Cultured (PMID 3606722)
- Dexamethasone results in decreased cell chemotaxis, in Neutrophils (PMID 314231)
- Dexamethasone results in decreased cell chemotaxis, in Leukocytes, Mononuclear (PMID 314231)
- Dexamethasone results in decreased cell cycle, in Embryonic Structures, Neural Stem Cells (PMID 16707792)
- Dexamethasone results in decreased cell cycle, in Aorta, Myocytes, Smooth Muscle, Cells, Cultured (PMID 10383846)
- 1-(5-Isoquinolinesulfonyl)-2-Methylpiperazine inhibits the reaction [Dexamethasone results in increased cell death], in Muscle, Skeletal, Cells, Cultured (PMID 12953835)
- 1-(6-((3-methoxyestra-1,3,5(10)-trien-17-yl)amino)hexyl)-1H-pyrrole-2,5-dione affects the reaction [Dexamethasone results in increased cell death], in Muscle, Skeletal, Cells, Cultured (PMID 12953835)
- Acetylcysteine inhibits the reaction [Dexamethasone results in increased cell death], in Muscle, Skeletal, Cells, Cultured (PMID 12953835)
- acetylleucyl-leucyl-norleucinal inhibits the reaction [Dexamethasone results in increased cell death], in Muscle, Skeletal, Cells, Cultured (PMID 12953835)
- Ascorbic Acid inhibits the reaction [Dexamethasone results in increased cell death], in Muscle, Skeletal, Cells, Cultured (PMID 12953835)
- CAT inhibits the reaction [Dexamethasone results in increased cell death], in Muscle, Skeletal, Cells, Cultured (PMID 12953835)
- Dactinomycin inhibits the reaction [Dexamethasone results in increased cell death], in Muscle, Skeletal, Cells, Cultured (PMID 12953835)
- Dexamethasone inhibits the reaction [Lipopolysaccharides results in increased cell death], in Retina, Cells, Cultured (PMID 12967722)
- Dexamethasone promotes the reaction [diethyl maleate results in increased cell death], in Liver, Hepatocytes (PMID 6284950)
- Dexamethasone results in decreased cell death, in Astrocytes (PMID 19969022)
- Dexamethasone results in decreased cell death, in Substantia Nigra, Microglia (PMID 19969022)
- Dexamethasone results in increased cell death, in Muscle, Skeletal, Cells, Cultured (PMID 12953835)
- Dexamethasone results in increased cell death, in Cerebellum, Neurons, Cells, Cultured (PMID 16403471)
